Pathway figure: System-Level Mechanism of Anmyungambi Decoction for Obesity: A Network Pharmacological Approach
Paper: A System-Level Mechanism of Anmyungambi Decoction for Obesity: A Network Pharmacological Approach. Dongyeop Jang, et al. Biomolecules. 2021 Dec;11(12):1881. PMC8699029, F1
Text mining of the figure suggests these Homo sapiens genes: TNF, LEP, TRADD, TRAF2, STAT3, PPARA, SOCS3, MTOR, POMC, AGRP, NPY
Text mining of the figure suggests these Mus musculus genes: Tnf, Lep, Tradd, Traf2, Stat3, Ppara, Socs3, Mtor, Ps, Pomc, Agrp, Npy

Caption: Adipocytokine signaling pathway and targets of AMGB, visualized by KEGG mapper. Boxes represent proteins that compose the adipocytokine signaling pathway. The pink-colored boxes represent targets of compounds of AMGB which are significantly associated with the adipocytokine signaling pathway.
